Gluconeogenesis in Brucella abortus (strain 2308)

Class: Carbohydrate biosynthesis

Member: Fructose-1,6-bisphosphatase class 1, gene fbp (BAB2_0364), UniProt Q2YIQ9, EC 3.1.3.11
  beta-D-fructose 1,6-bisphosphate + H2O = beta-D-fructose 6-phosphate + phosphate [RHEA:11064]
  Cofactors: Mg(2+)
  Location: Cytoplasm
  Evidence for the pathway: by sequence model
Member: Glucose-6-phosphate isomerase, gene pgi (BAB1_0316), UniProt Q2YPF3, EC 5.3.1.9
  alpha-D-glucose 6-phosphate = beta-D-fructose 6-phosphate [RHEA:11816]
  Location: Cytoplasm
  Evidence for the pathway: by sequence model
